A mathematical model (Enterobacteria phage T3)

Compartments: cell (size 1) GO:0005623

Species
- ara: initial 0; KEGG C00259; CHEBI:17535
- mGFPcr: initial 0.176991; InterPro IPR000786; CHEBI:33699
- mT3cr: initial 0.00566438; UniProt P07659 1; CHEBI:33699
- mT7cr: initial 0.356941; UniProt P00573; CHEBI:33699
- pGFP: initial 6.33892; UniProt P42212 GFP; InterPro IPR000786
- pT3: initial 6.41674e-05; UniProt P07659 1; GO:0000428
- pT7: initial 0.0523074; UniProt P00573; GO:0000428
- taRNA: initial 0.00679694; GO:0045975; CHEBI:33697

Reactions
1. r0 (degradation): ara => (nothing)
   rate = cell * {cAra if pulse_flag = 1 and ara > 0; otherwise dAra * ara}
   GO:0019572
2. r10a (transcription): (nothing) => mT3cr
   modifier: pT7 (raises the rate)
   rate = cell * (s0_mT3cr + k_pT7 * pT7^n7 / (km7^n7 + pT7^n7))
   GO:0006351
3. r10b (degradation): mT3cr => (nothing)
   rate = cell * d_mT3 * mT3cr
   GO:0006402
4. r11 (translation): (nothing) => pT3
   modifiers: taRNA (raises the rate), mT3cr (raises the rate)
   rate = cell * (s0_pT3 * mT3cr + s_pT3k * taRNA * mT3cr)
   GO:0006412, GO:0045974
5. r12 (degradation): pT3 => (nothing)
   rate = cell * d_pT3 * pT3
   GO:0030163
6. r1a (transcription): (nothing) => taRNA
   modifier: ara (raises the rate)
   rate = cell * (sT * ara / (ara + k_ara) + s0_taRNA)
   GO:0051091, GO:0001121
7. r1b (degradation): taRNA => (nothing)
   rate = cell * d_taRNA * taRNA
   GO:0034661
8. r2a (transcription): (nothing) => mT7cr
   rate = cell * s0_mT7cr
   GO:0001121
9. r2b (degradation): mT7cr => (nothing)
   rate = cell * d_mT7 * mT7cr
   GO:0006402
10. r3a (transcription): (nothing) => mGFPcr
   modifier: pT3 (raises the rate)
   rate = cell * (s0_mGFPcr + k_pT3 * pT3^n3 / (km3^n3 + pT3^n3))
   GO:0006351
11. r3b (degradation): mGFPcr => (nothing)
   rate = cell * d_mGFP * mGFPcr
   GO:0006402
12. r6 (translation): (nothing) => pT7
   modifiers: taRNA (raises the rate), mT7cr (raises the rate)
   rate = cell * (s0_pT7 * mT7cr + s_pT7k * mT7cr * taRNA)
   GO:0045974, GO:0006412
13. r7 (translation): (nothing) => pGFP
   modifiers: taRNA (raises the rate), mGFPcr (raises the rate)
   rate = cell * (s0_pGFP * mGFPcr + s_pGFPk * mGFPcr * taRNA)
   GO:0045974, GO:0006412
14. r8 (degradation): pT7 => (nothing)
   rate = cell * d_pT7 * pT7
   GO:0030163
15. r9 (degradation): pGFP => (nothing)
   rate = cell * d_pGFP * pGFP
   GO:0030163

Rules and equations
- pulse3_start = pulse2_start + pulse2_length + pulse_interval
- pulse2_start = pulse1_start + pulse1_length + pulse_interval

Parameters
cAra = 0.0003; dAra = 0.1201; d_mGFP = 0.07; d_mT3 = 0.0701; d_mT7 = 0.0706; d_pGFP = 0.003; d_pT3 = 0.0069; d_pT7 = 0.0056; d_taRNA = 0.1177; k_ara = 0.0571; k_pT3 = 3.006; k_pT7 = 3.8009
km3 = 7.9075; km7 = 3.0455; n3 = 0.8892; n7 = 2.602; pulse1_length = 11; pulse1_start = 0.01; pulse2_length = 11; pulse3_length = 22; pulse_conc = 0.01; pulse_flag = 0; pulse_interval = 20; s0_mGFPcr = 0.0123
s0_mT3cr = 0.0003; s0_mT7cr = 0.0252; s0_pGFP = 0.1007; s0_pT3 = 0; s0_pT7 = 0.0003; s0_taRNA = 0.0008; sT = 0.8467; s_pGFPk = 0.9923; s_pT3k = 0.0115; s_pT7k = 0.0766

Events
- pulse_end1: when time < pulse2_start and time > pulse1_start + pulse1_length, set pulse_flag = 0
- pulse_start3: when time >= pulse3_start and time <= pulse3_start + pulse3_length, set ara = pulse_conc, pulse_flag = 1
- pulse_end3: when time > pulse3_start + pulse3_length, set pulse_flag = 0
- pulse_start2: when time >= pulse2_start and time <= pulse2_start + pulse2_length, set ara = pulse_conc, pulse_flag = 1
- pulse_start1: when time >= pulse1_start and time <= pulse1_start + pulse1_length, set ara = pulse_conc, pulse_flag = 1
- pulse_end2: when time < pulse3_start and time > pulse2_start + pulse2_length, set pulse_flag = 0

This is friedland1 (SBML model, repository ICB-DCM/solverstudy).

Organism: Enterobacteria phage T3